# Maltose <=> Trehalose
KEGG reaction R06218

Equation
Maltose <=> Trehalose

Enzymes
maltose alpha-D-glucosyltransferase (EC 5.4.99.16)

Comment
Same as: R01557
